CDP-D-mannitol biosynthesis

Source: MetaCyc pathway diagram

Identifier: PWY-7127

Processes:
1. F6P + H+ + CTP => CDP-D-fructose + diphosphate
   catalysed by: MnpA (needs or is activated by Fe2+, Mg2+, Ni2+, Ca2+) (inhibited by EDTA, Cu2+)
2. CDP-D-fructose + NAD(P)H + H+ => CDP-D-mannitol + NAD(P)+
   catalysed by: MnpB
